TMLHE (Homo sapiens): relations recorded in Comparative Toxicogenomics Database
Gene-to-gene relations here were derived automatically, often by joining two papers through a shared chemical. They need not mean that one gene acts on the other.

TMLHE has its expression controlled by NOG [PMID 27188386].
TMLHE is affected by 4,4'-sulfonyldiphenol [PMID 34186270]; Arsenic Trioxide [PMID 20458559]; Bisphenol B [PMID 34186270]; Lactic Acid [PMID 30851411]; Zinc deficiency [PMID 18356318]; aflatoxin B1 [PMID 27153756]; amiodarone [PMID 19774075]; benzo[a]pyrene [PMID 27901495]; bisphenol A [PMID 22576693, 32622090, 34186270]; bisphenol F [PMID 34186270]; butanal [PMID 26079696]; copper(II) sulfate [PMID 19549813]; dorsomorphin [PMID 27188386]; doxorubicin [PMID 29803840]; methylmercury chloride [PMID 28001369]; pentanal [PMID 26079696]; potassium chromate [PMID 22714537]; sunitinib [PMID 31533062]; tunicamycin [PMID 22378314]; valproic acid [PMID 23179753, 25192806, 26272509, 27188386, 28001369].